MNXR152742: acetyl-CoA carboxylase

Reaction: acetyl-CoA + Carboxybiotin-carboxyl-carrier protein = malonyl-CoA + Holo-[carboxylase]
Mass and charge balanced.
Compounds:
- acetyl-CoA (MNXM1104266; chebi:57288), C23H34N7O17P3S, charge -4, SMILES CC(=O)SCCNC(=O)CCNC(=O)[C@H](O)C(C)(C)COP(=O)([O-])OP(=O)([O-])OC[C@H]1O[C@@H](N2C=NC3=C2N=CN=C3N)[C@H](O)[C@@H]1OP(=O)([O-])[O-]
- Carboxybiotin-carboxyl-carrier protein (MNXM738260; sabiorkM:7298), C18H26N5O6S*2, charge -1, SMILES [*]NC(=O)C(CCCCNC(=O)CCCCC1SCC2C1NC(=O)N2C(=O)[O-])NC([*])=O
- malonyl-CoA (MNXM1106093; chebi:57384), C24H33N7O19P3S, charge -5, SMILES CC(C)(COP(=O)([O-])OP(=O)([O-])OC[C@H]1O[C@@H](N2C=NC3=C2N=CN=C3N)[C@H](O)[C@@H]1OP(=O)([O-])[O-])[C@@H](O)C(=O)NCCC(=O)NCCSC(=O)CC(=O)[O-]
- Holo-[carboxylase] (MNXM96075; keggC:C06250), C17H27N5O4S*2, charge 0, SMILES [*]NC(=O)[C@H](CCCCNC(=O)CCCC[C@@H]1SCC2NC(=O)NC21)NC([*])=O
EC numbers: 6.4.1.2 (acetyl-CoA carboxylase)

The same reaction in each source database:
- SABIO-RK 4081: Acetyl-CoA + Carboxybiotin-carboxyl-carrier protein = Malonyl-CoA + Holo-[carboxylase]
